MNXR147554: feruloyl-CoA:quinate O-(hydroxycinnamoyl)transferase

Reaction: 3-O-feruloyl-D-quinic acid + CoA = (E)-feruloyl-CoA + H(+) + L-quinate
Mass and charge balanced.
EC numbers: 2.3.1.99 (quinate O-hydroxycinnamoyltransferase)

The same reaction in each source database:
- KEGG R02195 (feruloyl-CoA:quinate O-(hydroxycinnamoyl)transferase): Feruloyl-CoA + Quinate <=> CoA + 5-O-Feruloylquinic acid
